EC 1.13.11.68: 9-cis-beta-carotene 9',10'-cleaving dioxygenase (BRENDA)
Synonyms: AtCCD7, carotenoid cleavage dioxygenase, carotenoid cleavage dioxygenase 7, carotenoid cleavage dioxygenases 7, CCD7, MAX3, MAX3/CCD7, NCED7, OsCCD7, PsCCD7, SL biosynthetic enzyme, strigolactone biosynthetic enzyme, ZmCCD7, ZpCCD7
MetaCyc pathways: 5-deoxystrigol biosynthesis; carotenoid cleavage

Protein:
- Arabidopsis thaliana, Oryza sativa, Pisum sativum, Phelipanche ramosa, Phelipanche aegyptiaca, Zea mays subsp. parviglumis, Petunia x hybrida, Cicer arietinum [Alder 2012, Vogel 2010, Bruno 2014, Aly 2014, Pan 2016, Jia 2018, Galili 2021]
- cultivar Cabernet Sauvignon; Vitis vinifera [Meng 2019]
- wintersweet; Chimonanthus praecox [Wang 2021]
- A0A075IEG5; Crocus sativus [Rubio-Moraga 2014]
- CCD7 (C4PJN3); Zea mays, Zea mays B73 [Pan 2016]
- CCD7 (E3T3A3); Actinidia chinensis [Ledger 2010]
- CCD7 (Q7XJM2); Arabidopsis thaliana [Schwartz 2004, Auldridge 2006, Harrison 2015, Bruno 2014, Priya 2017, Bruno 2016]

Natural substrates and products:
- recombinant ZmCCD7 is able to efficiently catalyze metabolism of linear and cyclic carotenoids in Escherichia coli, and generates bionone by cleaving beta-carotene at the 9,10 (9',10') position. The recombinant enzyme in Escherichia coli catalyzes convertion of individual carotenoids including phytoene, lycopene, delta-carotene, ecarotene, beta-carotene, and zeaxanthin; Zea mays, Zea mays B73 [Pan 2016]
- recombinant ZpCCD7 is able to efficiently catalyze metabolism of linear and cyclic carotenoids in Escherichia coli, and generates bionone by cleaving beta-carotene at the 9,10 (9',10') position. The recombinant enzyme in Escherichia coli catalyzes convertion of individual carotenoids including phytoene, lycopene, delta-carotene, ecarotene, beta-carotene, and zeaxanthin; Zea mays subsp. parviglumis [Pan 2016]
- substrate- and stereospecificity of Arabidopsis thaliana carotenoid cleavage dioxygenase 7, overview; Arabidopsis thaliana [Bruno 2014]
- substrate- and stereospecificity of Pisum sativum carotenoid cleavage dioxygenase 7, overview; Pisum sativum [Bruno 2014]
- 9-cis-beta-carotene + O2 -> 9-cis-10'-apo-beta-carotenal + beta-ionone; Crocus sativus, Arabidopsis thaliana, Pisum sativum, Chimonanthus praecox, Oryza sativa, Petunia x hybrida, Cicer arietinum [Rubio-Moraga 2014, Harrison 2015, Bruno 2014, Priya 2017, Wang 2021, Jia 2018, Galili 2021]
- 9-cis-zeaxanthin + O2 -> 9-cis-3-hydroxy-beta-apo-10'-carotenal + 3-hydroxy-beta-ionone; Pisum sativum, Arabidopsis thaliana [Bruno 2014]

Substrates and products:
- AtCCD7 cleaves asymmetrically at the 9, 10, and 9', 10' bonds; Arabidopsis thaliana [Priya 2017]
- enzyme CCD7 cleaves different 9-cis-carotenoids, yielding hydroxylated 9-cis-apo-10'-carotenals that may lead to hydroxylated carlactones, but show highest affinity for 9-cis-beta-carotene. The enzyme has a higher affinity to 9-cis-beta-carotene than to 9-cis-zeaxanthin, but converts the latter with higher rate. No detectable conversion of 9-cis-violaxanthin, all-trans-lutein, -zeaxanthin or -cryptoxanthin; Pisum sativum, Arabidopsis thaliana [Bruno 2014]
- enzyme substrate specificity, dynamic modeling, overview. No activity with the tri-cis-configured PDS or ZDS intermediates and products, i.e. 9,15-di-cis-phytofluene, 9,15,9'-tri-cis-zeta-carotene, 7,9,9'-tri-cis-neurosporene, and 7,9,9',7-tetra-cis-lycopene, as well as with non-canonical isomers of phytofluene (9-cis, 15-cis, all-trans). 9-cis-Lycopene is a poor substrate, and all-trans-lycopene is no substrate. AtCCD7 shows specificity for cleavage of the trans-configured C9-C10 double bond; Arabidopsis thaliana [Bruno 2016]
- no substrate: lycopene, lutein, zeaxanthin, violaxanthin, or neoxanthin; Arabidopsis thaliana [Schwartz 2004]
- the enzyme does not act on 9-cis-violaxanthin; Arabidopsis thaliana [Jia 2018]
- (7E,7'E,9Z,9'E)-7',8'-dihydro-psi,psi-carotene + O2 -> zeta-apo-10'-carotenal + beta-ionone; Arabidopsis thaliana [Bruno 2016]
- (7E,7'E,9Z,9'E)-lycopene + O2 -> zeta-apo-10'-carotenal + beta-ionone; Arabidopsis thaliana [Bruno 2016]
- 9'-cis-cryptoxanthin + O2 -> ?; Arabidopsis thaliana [Bruno 2014]
- 9'-cis-neurosporene + O2 -> 9'-cis-apo-10'-neurosporenal + ?; Arabidopsis thaliana [Jia 2018]
- 9'-cis-neurosporene + O2 -> zeta-apo-10'-carotenal + beta-ionone (low activity); Arabidopsis thaliana [Bruno 2016]
- 9-cis-beta-carotene + 02 -> 9-cis-beta-apo-10'-carotenal + beta-ionone; Pisum sativum, Arabidopsis thaliana, Oryza sativa [Alder 2012]
- 9-cis-beta-carotene + O2 -> 9-cis-10'-apo-beta-carotenal + beta-ionone (AtCCD7 preferentially cleaves 9-cis-beta-carotene); Arabidopsis thaliana [Harrison 2015]
- 9-cis-cryptoxanthin + O2 -> ?; Arabidopsis thaliana [Bruno 2014]
- 9-cis-lutein + O2 -> 9-cis-3-hydroxy-epsilon-apo-10'-carotenal + 3-hydroxy-beta-ionone; Pisum sativum, Arabidopsis thaliana [Bruno 2014]
- 9-cis-lutein + O2 -> 9-cis-3-hydroxy-epsilon-apo-10'-carotenal + ?; Pisum sativum, Arabidopsis thaliana, Oryza sativa, Petunia x hybrida [Jia 2018]
- 9-cis-lycopene + O2 -> 9-cis-apo-10'-lycopenal + ?; Arabidopsis thaliana [Jia 2018]
- 9-cis-zeaxanthin + O2 -> 9-cis-3-hydroxy-beta-apo-10'-carotenal + ?; Pisum sativum, Arabidopsis thaliana, Oryza sativa, Petunia x hybrida [Jia 2018]
- 9-cis-zeta-carotene + O2 -> 9-cis-zeta-apo-10'-carotenal + ?; Arabidopsis thaliana [Jia 2018]
- 9-cis-zeta-carotene + O2 -> 9-cis-zeta-apo-10'-carotenal + beta-ionone; Arabidopsis thaliana [Bruno 2016]
- beta-carotene + O2 -> 10'-apo-beta-carotenal + beta-ionone; Arabidopsis thaliana [Schwartz 2004]
- beta-carotene + O2 -> 7-cis-8'-apo-beta-carotenal + beta-cyclocitral; Vitis vinifera [Meng 2019]
- beta-carotene + O2 -> 9-cis-10'-apo-beta-carotenal + beta-ionone (isoform CCD1 prefers to cleave the 9, 10 position of beta-carotene); Vitis vinifera [Meng 2019]

Activators (+):
- methanol (addition of methanol to in vitro assays has a stimulatory effect on activity at concentrations up to 25%); Arabidopsis thaliana [Schwartz 2004]

Inhibitors (-):
- no inhibition by hydroxamic acids; Arabidopsis thaliana [Harrison 2015]

KM:
- Michaelis-Menten kinetics; Pisum sativum, Arabidopsis thaliana [Bruno 2014]
- 0.0152 mM for beta-carotene (pH 7.0, temperature not specified in the publication); Arabidopsis thaliana [Schwartz 2004]
- 0.0411 mM for 9-cis-beta-carotene (recombinant enzyme, pH not specified in the publication, 28°C); Arabidopsis thaliana [Bruno 2014]
- 0.0596 mM for 9-cis-beta-carotene (recombinant enzyme, pH not specified in the publication, 28°C); Pisum sativum [Bruno 2014]
- 0.1487 mM for 9-cis-zeaxanthin (recombinant enzyme, pH not specified in the publication, 28°C); Arabidopsis thaliana [Bruno 2014]
- 0.626 mM for 9-cis-zeaxanthin (recombinant enzyme, pH not specified in the publication, 28°C); Pisum sativum [Bruno 2014]

Function:
- in silico analysis, structure homology modeling, molecular modeling, dynamic simulation and structure comparisons of Arabidopsis thaliana carotenoid cleavage dioxygenases, overview; Arabidopsis thaliana [Priya 2017]
- the biochemical basis of the shoot branching phenotype is not due to inhibition of enzyme CCD7, but of enzyme CCD8, EC 1.13.11.70; Arabidopsis thaliana [Harrison 2015]
- evolution (Zea mays ZmCCD7 and Zea mays subsp. parviglumis ZpCCD7 have the same coding sequence, indicating negative selection of the CCD7 gene over domestication from Zea mays subsp. parviglumis to Zea mays. ZmCCD7/ZpCCD7 encodes a carotenoid cleavage dioxygenase mediating strigolactone biosynthesis in maize and its ancestor); Zea mays, Zea mays subsp. parviglumis [Pan 2016]
- evolution (occurrence of duplication in CCD4 genes that evolved into two new genes CCD7 and CCD8, EC 1.13.11.70. The site-specific profile and coefficient of type-I functional divergences reveals critical amino acid residues, leading to subgroup-specific functional evolution after their phylogenetic diversification); Arabidopsis thaliana [Priya 2017]
- malfunction (gene silencing of CCD7 in Phelipanche aegyptiaca by tobacco rattle virus system retards the parasite development on the host. Transient knockdown of PaCCD7 inhibits tubercle development and the infestation process in host plants. The number of parasite tubercles attached to the roots of host plants treated with TRV:PaCCD7, TRV:PaCCD8, or a mixture of TRV:PaCCD7 and TRV:PaCCD8 is significantly reduced by 95% as compared to control plants); Phelipanche aegyptiaca [Aly 2014]
- malfunction (suppression of shoot branching in the Arabidopsis thaliana Col-0 ccd7 max3 mutant by transformation of ZmCCD7/ZpCCD7. Knockout or knockdown of these CCD7 results in numerous shoot branches by blocking or reducing strigolactone production); Zea mays, Zea mays subsp. parviglumis [Pan 2016]
- malfunction (tomato plants expressing a SlCCD7 antisense construct display greatly increased branching. A metabolomic screen is conducted. With the exception of a reduction of stem amino acid content in the transgenic lines, no major changes are observed. Targeted analysis of the same plants reveal significantly decreased levels of strigolactone. There are no significant changes in root carotenoids, indicating that relatively little substrate is required to produce the bioactive strigolactones. The germination rate of Orobanche ramosa seeds is reduced by up to 90% on application of extract from the SlCCD7 antisense lines, compared with the wild type. Upon mycorrhizal colonization, C13 cyclohexenone and C14 mycorradicin apocarotenoid levels are greatly reduced in the roots of the antisense lines, implicating SlCCD7 in their biosynthesis); Phelipanche ramosa [Vogel 2010]
- metabolism (biosynthesis of strigolactones requires the action of two CCD enzymes, CCD7 and CCD8 (EC 1.13.11.70), which act sequentially on 9-cis-beta-carotene, strigolactone biosynthesis pathway from all-trans-beta-carotene to ent-2'-epi-5-deoxystrigol); Arabidopsis thaliana [Harrison 2015]
- physiological function (CCD7 enzymes are highly stereospecific, cleaving only 9-cis-configured substrates, such as 9-cis-beta-carotene. The strigolactone biosynthetic enzyme AtCCD7 converts 9-cis-configured acyclic carotenes, such as 9-cis-zeta-carotene, 9'-cis-neurosporene, and 9-cis-lycopene, yielding 9-cis-configured products and indicating that AtCCD7, rather than AtCCD4, is the candidate for forming acyclic retrograde signals that are thought to derive from the cleavage of poly-cis-configured carotene desaturation intermediates); Arabidopsis thaliana [Bruno 2016]
- physiological function (biosynthesis of strigolactones requires the action of two CCD enzymes, CCD7 and CCD8 (EC 1.13.11.70), which act sequentially on 9-cis-beta-carotene); Arabidopsis thaliana [Harrison 2015]
- physiological function (coexpression of the enzyme, CCD7, and all-trans-10'-apo-beta-carotenal 13,14-cleaving dioxygenase CCD8, EC 1.13.11.70, in Escherichia coli results in production of 13-apo-beta-carotenone. The sequential cleavages of beta-carotene by CCD7 and CCD8 are likely the initial steps in the synthesis of a carotenoid-derived signaling molecule that is necessary for the regulation lateral branching); Arabidopsis thaliana [Schwartz 2004]
- physiological function (important role of the strigolactone associated gene PaCCD7 in the parasite life cycle, and roles of CCD7 and CCD8 enzymes in the biosynthesis of strigolactones); Phelipanche aegyptiaca [Aly 2014]
- physiological function (strigolactones are apocarotenoids generated via all-trans-beta-carotene isomerization, sequential oxidative cleavage of 9-cis-beta-carotene by two carotenoid cleavage dioxygenases (CCD7 and CCD8)); Zea mays, Zea mays subsp. parviglumis [Pan 2016]
- physiological function (strigolactones are phytohormones synthesized from carotenoids via a stereospecific pathway involving the carotenoid cleavage dioxygenases 7 (CCD7) and 8. CCD7 cleaves 9-cis-beta-carotene to form a supposedly 9-cis-configured beta-apo-10'-carotenal); Pisum sativum, Arabidopsis thaliana [Bruno 2014]
- physiological function (the enzyme plays an important role in the development of branches and inhibits the growth of axillary buds by up-regulating its downstream gene, BRC1); Chimonanthus praecox [Wang 2021]
- physiological function (two carotenoid cleavage dioxygenases, CCD7 and CCD8, are involved in strigolactones biosynthesis. Involvement of the branching enzymes CCD7 and CCD8 in the control of bud sprouting and apical dominance. CsCCD7 and CsCCD8 expression show some overlapping, although they are not identical); Crocus sativus [Rubio-Moraga 2014]
- physiological function loss-of-function mutants exhibit a significant decrease in petiole length and are highly branched. The axillary buds, which are typically delayed in growth in wild-type plants, grow out to produce leaves and inflorescences. The mutant plant have smaller rosette diameters due to a decrease in the lengths of petioles and leaf blades compared with wild-type plants. The phenotypes contribute to the bushy appearance of the mutants. The double mutant, additionally lacking 10'-apo-beta-carotenal 13,14-cleaving dioxygenase activity, EC 1.13.11.70, is phenotypically indistinguishable from either single mutant, indicating an interaction consistent with both genes functioning in the same pathway. Both classes of plants show a slight increase in inflorescence number compared with wild type; Arabidopsis thaliana [Auldridge 2006]

Expression:
- down-regulated (the enzyme is down-regulated in wintersweet during branching); Chimonanthus praecox [Wang 2021]

Localisation:
- chloroplast; Zea mays, Zea mays subsp. parviglumis, Chimonanthus praecox [Pan 2016, Wang 2021]
- chloroplast (protein contains a probable chloroplast targeting sequence of 31 amino acids); Arabidopsis thaliana [Schwartz 2004]

Source tissue:
- CCD7 expression is highly responsive to phosphorus deficiency, especially in the meristematic zone and the pericycle of the elongation zone of maize roots; Zea mays subsp. parviglumis [Pan 2016]
- CCD7 expression is highly responsive to phosphorus deficiency, especially in the meristematic zone and the pericycle of the elongation zone of maize roots. The crown root has the strongest ZmCCD7 expression in the meristematic zone under phosphorus limitation; Zea mays [Pan 2016]
- CsCCD7 expression is not higher in the newly developed vascular tissue of axillary buds compared to the vascular tissue of the apical bud. Tissue expression analysis, overview; Crocus sativus [Rubio-Moraga 2014]
- developmental expression of CCD7 in different tissues of the parasite, overview; Phelipanche aegyptiaca [Aly 2014]
- apical meristem; Crocus sativus [Rubio-Moraga 2014]
- axillary bud; Chimonanthus praecox [Wang 2021]
- bud (axillary and apical bud); Crocus sativus [Rubio-Moraga 2014]
- flower (highest expression level of CCD7); Phelipanche aegyptiaca [Aly 2014]
- fruit (green); Phelipanche ramosa [Vogel 2010]
- internode; Crocus sativus [Rubio-Moraga 2014]
- root; Phelipanche ramosa, Chimonanthus praecox [Vogel 2010, Wang 2021]
- root (meristematic zone and the pericycle of the elongation zone of the roots); Zea mays, Zea mays subsp. parviglumis [Pan 2016]
- root (predominant expression); Actinidia chinensis [Ledger 2010]
- seed (low expression level of CCD8); Phelipanche aegyptiaca [Aly 2014]
- seedling; Arabidopsis thaliana, Zea mays, Zea mays subsp. parviglumis [Bruno 2016, Pan 2016]
- shoot; Crocus sativus [Rubio-Moraga 2014]
- shoot (subterranean shoot named spider, moderate to low expression level of CCD8); Phelipanche aegyptiaca [Aly 2014]
- shoot tip; Chimonanthus praecox [Wang 2021]
- stem; Phelipanche ramosa [Vogel 2010]
- stem (low expression level of CCD8); Phelipanche aegyptiaca [Aly 2014]
- tubercle (moderate expression level of CCD8); Phelipanche aegyptiaca [Aly 2014]

Variants:
- a truncated enzyme protein of 587 amino acids lacking the N-terminal targeting sequence is also able to catalyze the 910 cleavage of beta-carotene. Coexpression of the enzyme, CCD7, and all-trans-10'-apo-beta-carotenal 13,14-cleaving dioxygenase CCD8, EC 1.13.11.70, in Escherichia coli results in production of 13-apo-beta-carotenone. The sequential cleavages of beta-carotene by CCD7 and CCD8 are likely the initial steps in the synthesis of a carotenoid-derived signaling molecule that is necessary for the regulation lateral branching; Arabidopsis thaliana [Schwartz 2004]
- enzyme is able to complement a CCD7/max3 mutation in Arabidopsis thaliana; Actinidia chinensis [Ledger 2010]
- gene silencing of CCD7 in Phelipanche aegyptiaca by tobacco rattle virus system, parasitic PaCCD7 gene is silenced in Phelipanche aegyptiaca using a trans-silencing approach in Nicotiana benthamiana. Transient knockdown of PaCCD7 inhibits tubercle development and the infestation process in host plants; Phelipanche aegyptiaca [Aly 2014]
- CCD7M14 (the chickpea mutant with G-to-A transition at nucleotide position 210 leading to stop codon at position 70 of the protein shows considerable resistance to broomrape (high resistance to both Phelipanche aegyptiaca and Orobanche crenata) and a strigolactone-deficiency phenotype, with a high number of short branches compared to wild type); Cicer arietinum [Galili 2021]

Subunits:
- x * 69290, calculated from amino acid sequence; Chimonanthus praecox [Wang 2021]

pH optimum:
- 7.8 (assay at); Arabidopsis thaliana [Harrison 2015]

Temperature optimum:
- 25 °C (assay at); Arabidopsis thaliana [Harrison 2015]
- 28 °C (assay at); Pisum sativum, Arabidopsis thaliana [Bruno 2014]

pI:
- 8.3 (calculated from amino acid sequence); Chimonanthus praecox [Wang 2021]

Organic solvents:
- Methanol (addition of methanol to in vitro assays has a stimulatory effect on activity at concentrations up to 25%); Arabidopsis thaliana [Schwartz 2004]

Cloning:
- expressed as a thioredoxin and GST fusion proteins in Escherichia coli; Pisum sativum, Arabidopsis thaliana, Oryza sativa [Alder 2012]
- expressed in Arabidopsis thaliana; Chimonanthus praecox [Wang 2021]
- expressed in Saccharomyces cerevisiae; Vitis vinifera [Meng 2019]
- gene ccd7, DNA and amino acid sequence determination and anaysis, sequence comparison and phylogenetic tree, transient expression of GFP-tagged ZmCCD7 in maize mesophyll protoplasts indicating localization in the plastid, recombinant expression in Escherichia coli strain BL21-AI; Zea mays [Pan 2016]
- gene ccd7, DNA and amino acid sequence determination and anaysis, sequence comparison and phylogenetic tree, transient expression of GFP-tagged ZpCCD7 in maize mesophyll protoplasts indicating localization in the plastid, recombinant expression in Escherichia coli strain BL21-AI; Zea mays subsp. parviglumis [Pan 2016]
- gene ccd7, quantitative real-time and RT-PCR enzyme expression analysis; Phelipanche aegyptiaca [Aly 2014]
- gene ccd7, recombinant expression in Escherichia coli strain BL21(DE3); Pisum sativum, Arabidopsis thaliana [Bruno 2014]
- gene ccd7, recombinant expression of GST-tagged AtCCD7 in Escherichia coli; Arabidopsis thaliana [Harrison 2015]
- gene ccd7, sequence comparisons; Arabidopsis thaliana [Priya 2017]

Purification:
- recombinant GST-tagged AtCCD7 from Escherichia coli by glutathione affinity chromatographyy; Arabidopsis thaliana [Harrison 2015]

Names used:
- AtCCD7; Arabidopsis thaliana [Alder 2012, Bruno 2016]
- carotenoid cleavage dioxygenase; Arabidopsis thaliana [Harrison 2015, Priya 2017]
- carotenoid cleavage dioxygenase 7; Pisum sativum, Arabidopsis thaliana, Zea mays, Zea mays subsp. parviglumis, Oryza sativa, Petunia x hybrida, Cicer arietinum [Bruno 2014, Pan 2016, Jia 2018, Galili 2021]
- carotenoid cleavage dioxygenases 7; Pisum sativum, Arabidopsis thaliana, Oryza sativa [Alder 2012]
- CCD1 (isoform); Vitis vinifera [Meng 2019]
- CCD4b (isoform); Vitis vinifera [Meng 2019]
- CCD7; Arabidopsis thaliana, Actinidia chinensis, Crocus sativus, Pisum sativum, Phelipanche aegyptiaca, Zea mays, Zea mays subsp. parviglumis, Chimonanthus praecox, Oryza sativa, Petunia x hybrida, Cicer arietinum [Schwartz 2004, Ledger 2010, Rubio-Moraga 2014, Harrison 2015, Bruno 2014, Priya 2017, Aly 2014, Pan 2016, Wang 2021, Jia 2018, Galili 2021]
- DAD3; Petunia x hybrida [Jia 2018]
- HTD1/D17; Oryza sativa [Jia 2018]
- MAX3; Arabidopsis thaliana [Jia 2018]
- MAX3/CCD7; Phelipanche ramosa [Vogel 2010]
- OsCCD7; Oryza sativa [Alder 2012]
- PsCCD7; Pisum sativum [Alder 2012]
- RMS5; Pisum sativum [Jia 2018]
- SL biosynthetic enzyme; Arabidopsis thaliana [Bruno 2016]
- strigolactone biosynthetic enzyme; Arabidopsis thaliana [Bruno 2016]
- ZmCCD7; Zea mays [Pan 2016]
- ZpCCD7; Zea mays subsp. parviglumis [Pan 2016]

References:
[Schwartz 2004] Schwartz, S.H.; Qin, X.; Loewen, M.C. The biochemical characterization of two carotenoid cleavage enzymes from Arabidopsis indicates that a carotenoid-derived compound inhibits lateral branching (2004), J. Biol. Chem., 279, 46940-46945.
[Ledger 2010] Ledger, S.E.; Janssen, B.J.; Karunairetnam, S.; Wang, T.; Snowden, K.C. Modified CAROTENOID CLEAVAGE DIOXYGENASE8 expression correlates with altered branching in kiwifruit (Actinidia chinensis) (2010), New Phytol., 188, 803-813.
[Auldridge 2006] Auldridge, M.E.; Block, A.; Vogel, J.T.; Dabney-Smith, C.; Mila, I.; Bouzayen, M.; Magallanes-Lundback, M.; DellaPenna, D.; McCarty, D.R.; Klee, H.J. Characterization of three members of the Arabidopsis carotenoid cleavage dioxygenase family demonstrates the divergent roles of this multifunctional enzyme family (2006), Plant J., 45, 982-993.
[Alder 2012] Alder, A.; Jamil, M.; Marzorati, M.; Bruno, M.; Vermathen, M.; Bigler, P.; Ghisla, S.; Bouwmeester, H.; Beyer, P.; Al-Babili, S. The path from beta-carotene to carlactone, a strigolactone-like plant hormone (2012), Science, 335, 1348-1351.
[Vogel 2010] Vogel, J.T.; Walter, M.H.; Giavalisco, P.; Lytovchenko, A.; Kohlen, W.; Charnikhova, T.; Simkin, A.J.; Goulet, C.; Strack, D.; Bouwmeester, H.J.; Fernie, A.R.; Klee, H.J. SlCCD7 controls strigolactone biosynthesis, shoot branching and mycorrhiza-induced apocarotenoid formation in tomato (2010), Plant J., 61, 300-311.
[Rubio-Moraga 2014] Rubio-Moraga, A.; Ahrazem, O.; Perez-Clemente, R.M.; Gomez-Cadenas, A.; Yoneyama, K.; Lopez-Raez, J.A.; Molina, R.V.; Gomez-Gomez, L. Apical dominance in saffron and the involvement of the branching enzymes CCD7 and CCD8 in the control of bud sprouting (2014), BMC Plant Biol., 14, 171 .
[Harrison 2015] Harrison, P.J.; Newgas, S.A.; Descombes, F.; Shepherd, S.A.; Thompson, A.J.; Bugg, T.D. Biochemical characterization and selective inhibition of beta-carotene cis-trans isomerase D27 and carotenoid cleavage dioxygenase CCD8 on the strigolactone biosynthetic pathway (2015), FEBS J., 282, 3986-4000 .
[Bruno 2014] Bruno, M.; Hofmann, M.; Vermathen, M.; Alder, A.; Beyer, P.; Al-Babili, S. On the substrate- and stereospecificity of the plant carotenoid cleavage dioxygenase 7 (2014), FEBS Lett., 588, 1802-1807 .
[Priya 2017] Priya, R.; Sneha, P.; Rivera Madrid, R.; Doss, C.G.P.; Singh, P.; Siva, R. Molecular modeling and dynamic simulation of Arabidopsis thaliana carotenoid cleavage dioxygenase gene a comparison with Bixa orellana and Crocus sativus (2017), J. Cell. Biochem., 118, 2712-2721 .
[Bruno 2016] Bruno, M.; Koschmieder, J.; Wuest, F.; Schaub, P.; Fehling-Kaschek, M.; Timmer, J.; Beyer, P.; Al-Babili, S. Enzymatic study on AtCCD4 and AtCCD7 and their potential to form acyclic regulatory metabolites (2016), J. Exp. Bot., 67, 5993-6005 .
[Aly 2014] Aly, R.; Dubey, N.; Yahyaa, M.; Abu-Nassar, J.; Ibdah, M. Gene silencing of CCD7 and CCD8 in Phelipanche aegyptiaca by tobacco rattle virus system retarded the parasite development on the host (2014), Plant Signal. Behav., 9, e29376 .
[Pan 2016] Pan, X.; Zheng, H.; Zhao, J.; Xu, Y.; Li, X. ZmCCD7/ZpCCD7 encodes a carotenoid cleavage dioxygenase mediating shoot branching (2016), Planta, 243, 1407-1418 .
[Wang 2021] Wang, X.; Liu, D.; Lin, J.; Zhu, T.; Liu, N.; Yang, X.; Ma, J.; Sui, S. Carotenoid cleavage dioxygenase genes of Chimonanthus praecox, CpCCD7 and CpCCD8, regulate shoot branching in Arabidopsis (2021), Int. J. Mol. Sci., 22, 8750 .
[Jia 2018] Jia, K.; Baz, L.; Al-Babili, S. From carotenoids to strigolactones (2018), J. Exp. Bot., 69, 2189-2204 .
[Meng 2019] Meng, N.; Yan, G.L.; Zhang, D.; Li, X.Y.; Duan, C.Q.; Pan, Q.H. Characterization of two Vitis vinifera carotenoid cleavage dioxygenases by heterologous expression in Saccharomyces cerevisiae (2019), Mol. Biol. Rep., 46, 6311-6323 .
[Galili 2021] Galili, S.; Hershenhorn, J.; Smirnov, E.; Yoneyama, K.; Xie, X.; Amir-Segev, O.; Bellalou, A.; Dor, E. Characterization of a chickpea mutant resistant to Phelipanche aegyptiaca Pers. and Orobanche crenata Forsk (2021), Plants (Basel), 10, 2552 .